Organism: Dictyostelium discoideum
Source: Gene Ontology annotations (dictyBase)

Targets (1):
- racB (P34148), Rho GTPase: target of guanyl-nucleotide exchange factor activity, direct assay, PMID 15470506

Protein: gxcA
Regulator gene: DDB_G0277987, IQ calmodulin-binding domain-containing protein
